MAP1B: innate immunity interactions
Curated in InnateDB. Organism: Homo sapiens.

MAP1B physically interacts with MAP1LC3B (physical interaction). affinity chromatography technology, PMID 17580304